Caption: Schematic diagram hypothesizing the role of Decoy/Guardee in mediating defense in chickpea upon Fusarium oxysporum f.sp ciceri (Race 1) challenge. PAMP, pathogen associated molecular pattern; RALF, rapid alkalinization factor; PLC, phosphoinositide specific phospholipase C; R Gene, Resistant Gene; MAPK, mitogen activated protein kinase; ROS, reactive oxygen species; HR, hypersensitive response; PCD, programmed cell death. (A) Sectional view of chickpea root; (B) Magnified view of root section showing arrangement of xylem vessels; (C) Root Section of susceptible chickpea plant showing fungal clogging; (D) Root Section of resistant chickpea plant showing clear xylem vessels; (E) Events of compatible interaction; (F) Events of incompatible interaction. The ‘X’ markings and faded shadings signify the switch off of the respective pathway(s) while the operative pathway is shown in normal visibility.
Paper: In search of decoy/guardee to R genes. Sumanti Gupta, et al. Plant Signal Behav. 2010 Sep;5(9):1081-1087. PMC3115073, Figure 1
Pathway figure: Schematic diagram hypothesizing the role of Decoy/Guardee in mediating defense in chickpea upon Fusarium oxysporum f.sp ciceri (Race 1) challenge
